Organism: Bartonella bacilliformis (strain ATCC 35685 / KC583 / Herrer 020/F12,63)

Sub-pathway: isopentenyl diphosphate from 1-deoxy-D-xylulose 5-phosphate
Step 2 of 6: Bifunctional enzyme IspD/IspF, gene ispDF (BARBAKC583_0540), UniProt A1USA2, EC 2.7.7.60, 4.6.1.12
  2-C-methyl-D-erythritol 4-phosphate + CTP + H(+) = 4-CDP-2-C-methyl-D-erythritol + diphosphate [RHEA:13429]
  4-CDP-2-C-methyl-D-erythritol 2-phosphate = 2-C-methyl-D-erythritol 2,4-cyclic diphosphate + CMP [RHEA:23864]
  Cofactors: a divalent metal cation
  Function: Bifunctional enzyme that catalyzes the formation of 4-diphosphocytidyl-2-C-methyl-D-erythritol from CTP and 2-C-methyl-D-erythritol 4-phosphate (MEP) (IspD), and catalyzes the conversion of 4-diphosphocytidyl-2-C-methyl-D-erythritol 2-phosphate (CDP-ME2P) to 2-C-methyl-D-erythritol 2,4-cyclodiphosphate (ME-CPP) with a corresponding release of cytidine 5-monophosphate (CMP) (IspF).
  Evidence for the pathway: by sequence model
Step 3 of 6: 4-diphosphocytidyl-2-C-methyl-D-erythritol kinase, gene ispE (BARBAKC583_0387), UniProt A1URV3, EC 2.7.1.148
  4-CDP-2-C-methyl-D-erythritol + ATP = 4-CDP-2-C-methyl-D-erythritol 2-phosphate + ADP + H(+) [RHEA:18437]
  Evidence for the pathway: by sequence model
Step 4 of 6: Bifunctional enzyme IspD/IspF, gene ispDF (BARBAKC583_0540), UniProt A1USA2, EC 2.7.7.60, 4.6.1.12
  2-C-methyl-D-erythritol 4-phosphate + CTP + H(+) = 4-CDP-2-C-methyl-D-erythritol + diphosphate [RHEA:13429]
  4-CDP-2-C-methyl-D-erythritol 2-phosphate = 2-C-methyl-D-erythritol 2,4-cyclic diphosphate + CMP [RHEA:23864]
  Cofactors: a divalent metal cation
  Function: Bifunctional enzyme that catalyzes the formation of 4-diphosphocytidyl-2-C-methyl-D-erythritol from CTP and 2-C-methyl-D-erythritol 4-phosphate (MEP) (IspD), and catalyzes the conversion of 4-diphosphocytidyl-2-C-methyl-D-erythritol 2-phosphate (CDP-ME2P) to 2-C-methyl-D-erythritol 2,4-cyclodiphosphate (ME-CPP) with a corresponding release of cytidine 5-monophosphate (CMP) (IspF).
  Evidence for the pathway: by sequence model
Step 5 of 6: 4-hydroxy-3-methylbut-2-en-1-yl diphosphate synthase (flavodoxin), gene ispG (BARBAKC583_0119), UniProt A1UR54, EC 1.17.7.3
  (2E)-4-hydroxy-3-methylbut-2-enyl diphosphate + oxidized [flavodoxin] + H2O + 2 H(+) = 2-C-methyl-D-erythritol 2,4-cyclic diphosphate + reduced [flavodoxin] [RHEA:43604]
  Cofactors: [4Fe-4S] cluster
  Function: Converts 2C-methyl-D-erythritol 2,4-cyclodiphosphate (ME-2,4cPP) into 1-hydroxy-2-methyl-2-(E)-butenyl 4-diphosphate.
  Evidence for the pathway: by sequence model
Step 6 of 6: 4-hydroxy-3-methylbut-2-enyl diphosphate reductase, gene ispH (BARBAKC583_0406), UniProt A1URX2, EC 1.17.7.4
  isopentenyl diphosphate + 2 oxidized [2Fe-2S]-[ferredoxin] + H2O = (2E)-4-hydroxy-3-methylbut-2-enyl diphosphate + 2 reduced [2Fe-2S]-[ferredoxin] + 2 H(+) [RHEA:24488]
  dimethylallyl diphosphate + 2 oxidized [2Fe-2S]-[ferredoxin] + H2O = (2E)-4-hydroxy-3-methylbut-2-enyl diphosphate + 2 reduced [2Fe-2S]-[ferredoxin] + 2 H(+) [RHEA:24825]
  Cofactors: [4Fe-4S] cluster
  Evidence for the pathway: by sequence model

Pathway: isopentenyl diphosphate biosynthesis via DXP pathway (isoprenoid biosynthesis) in Bartonella bacilliformis (strain ATCC 35685 / KC583 / Herrer 020/F12,63).
